Pathway: N-acetylmuramate degradation
Organism: Staphylococcus epidermidis (strain ATCC 35984 / DSM 28319 / BCRC 17069 / CCUG 31568 / BM 3577 / RP62A)

Class: Amino-sugar metabolism

Member: N-acetylmuramic acid 6-phosphate etherase, gene murQ (SERP1899), UniProt Q5HLT3, EC 4.2.1.126
  N-acetyl-D-muramate 6-phosphate + H2O = N-acetyl-D-glucosamine 6-phosphate + (R)-lactate [RHEA:26410]
  Function: Specifically catalyzes the cleavage of the D-lactyl ether substituent of MurNAc 6-phosphate, producing GlcNAc 6-phosphate and D-lactate.
  Evidence for the pathway: by sequence model
